# Arginine deiminase (gene ARCA, UniProt P23793, HMDBP12558); also called ADI, Arginine dihydrolase, AD

Organism: Mycoplasmopsis arginini
EC: 3.5.3.6

## Pathways
L-arginine degradation via ADI pathway

## Associated metabolites
Carbamoyl

## Gene Ontology
Biological process: arginine catabolic process to ornithine
Cellular component: cytoplasm
Molecular function: arginine deiminase activity

## References
PMID 7765234, PMID 2228248, PMID 2325633, PMID 2164440